tRNA(Tyr) (cpd11751) in ModelSEED biochemistry

formula C10H12N5O3R, charge 0, mass 251.0

KEGG C00787; BiGG trnatyr

Formed in:
- 4.2 ATP + 0.05 L-Lysyl-tRNA + 0.13 L-Alanyl-tRNA + 0.07 L-Leucyl-tRNA + 0.03 L-Arginyl-tRNA + 0.04 Gln-tRNA(Gln) + 0.2 Glycyl-tRNA(Gly) + 0.02 L-Methionyl-tRNA + 0.04 L-Seryl-tRNA(Ser) + 0.08 L-Valyl-tRNA(Val) + 0.04 L-Prolyl-tRNA(Pro) + 0.02 L-Tyrosyl-tRNA(Tyr) + 0.04 L-Aspartyl-tRNA(Asp) + 0.04 L-Glutamyl-tRNA-Glu + 0.01 L-Histidyl-tRNA(His) + 0.05 L-Threonyl-tRNA(Thr) + 0.02 L-Cysteinyl-tRNA(Cys) + 0.05 L-Isoleucyl-tRNA(Ile) + 0.04 Asn-tRNA(Asn) + 0.02 L-Phenylalanyl-tRNA(Phe) + 0.01 L-Tryptophanyl-tRNA(Trp) <=> 4.2 ADP + 4.2 Phosphate + 0.0988 Protein + 0.02 tRNA(Tyr) + 0.13 tRNA(Ala) + 0.03 tRNA(Arg) + 0.04 tRNA(Asn) + 0.04 tRNA(Asp) + 0.02 tRNA(Cys) + 0.04 tRNA(Gln) + 0.04 tRNA-Glu + 0.2 tRNA(Gly) + 0.01 tRNA(His) + 0.05 tRNA(Ile) + 0.07 tRNA(Leu) + 0.05 tRNA(Lys) + 0.02 tRNA(Met) + 0.02 tRNA(Phe) + 0.04 tRNA(Pro) + 0.04 tRNA(Ser) + 0.05 tRNA(Thr) + 0.01 tRNA(Trp) + 0.08 tRNA(Val) (rxn12192)
- 19974 H2O + 19944 GTP + 1083 L-Alanyl-tRNA + 777 L-Leucyl-tRNA + 449 L-Arginyl-tRNA + 524 Gln-tRNA(Gln) + 934 Glycyl-tRNA(Gly) + 257 L-Methionyl-tRNA + 598 L-Seryl-tRNA(Ser) + 596 L-Valyl-tRNA(Val) + 436 L-Prolyl-tRNA(Pro) + 253 L-Tyrosyl-tRNA(Tyr) + 660 L-Aspartyl-tRNA(Asp) + 612 L-Glutamyl-tRNA-Glu + 177 L-Histidyl-tRNA(His) + 566 L-Threonyl-tRNA(Thr) + 107 L-Cysteinyl-tRNA(Cys) + 506 L-Isoleucyl-tRNA(Ile) + 507 Asn-tRNA(Asn) + 330 L-Phenylalanyl-tRNA(Phe) + 125 L-Tryptophanyl-tRNA(Trp) + 505 L-Lysine-tRNA (Lys) <=> 19944 Phosphate + 19944 GDP + 28346 H+ + 253 tRNA(Tyr) + 1083 tRNA(Ala) + 449 tRNA(Arg) + 507 tRNA(Asn) + 660 tRNA(Asp) + 107 tRNA(Cys) + 524 tRNA(Gln) + 612 tRNA-Glu + 934 tRNA(Gly) + 177 tRNA(His) + 506 tRNA(Ile) + 777 tRNA(Leu) + 505 tRNA(Lys) + 257 tRNA(Met) + 330 tRNA(Phe) + 436 tRNA(Pro) + 598 tRNA(Ser) + 566 tRNA(Thr) + 125 tRNA(Trp) + 596 tRNA(Val) + protein for shewanella MR-1 (aerobic growth) (rxn13742)
- L-Tyrosyl-tRNA(Tyr) <=> tRNA(Tyr) + L-Tyrosine_biomass (rxn31130)
- L-Tyrosyl-tRNA(Tyr) <=> tRNA(Tyr) + C00082_biomass (rxn31623)
- 2 L-Tyrosyl-tRNA(Tyr) <=> 2 tRNA(Tyr) + Cyclo(L-tyrosyl-L-tyrosyl) (rxn40166, EC 2.3.2.21)
- H2O + D-tyrosyl-tRNA-Tyr <=> D-Tyrosine + tRNA(Tyr) (rxn49677)
Consumed in:
- ATP + L-Tyrosine + tRNA(Tyr) <=> PPi + AMP + H+ + L-Tyrosyl-tRNA(Tyr) (rxn06280, EC 6.1.1.1)
- ATP + D-Tyrosine + tRNA(Tyr) <=> PPi + AMP + H+ + D-tyrosyl-tRNA-Tyr (rxn54292)